Pathway: L-histidine degradation into L-glutamate
Organism: Staphylococcus epidermidis (strain ATCC 12228 / FDA PCI 1200)

Class: Amino-acid degradation

Sub-pathway: L-glutamate from N-formimidoyl-L-glutamate (hydrolase route)
Step 1 of 1: Formimidoylglutamase, gene hutG (SE_1907), UniProt Q8CNA3, EC 3.5.3.8
  N-formimidoyl-L-glutamate + H2O = formamide + L-glutamate [RHEA:22492]
  Cofactors: Mn(2+)
  Evidence for the pathway: by sequence model
